Organism: Homo sapiens

Regulation collected from pathway and interaction resources:
1. Signalling regulators without a cited paper, each activates [this gene product]: CTNNB1, LEF1, TCF7L2, TP63 [Wang]
2. LEF1 (Lymphoid enhancer-binding factor 1) induces transcription of [this gene product] [GEREDB, ReMap, TFactS, DoRothEA confidence A; PMID 10704849, 10953028, 11447280, 12032083, 12234972, 14557550, 14575694, 15292219, 15579438, 16139800, 18948405]
3. CTNNB1 (Catenin beta-1) induces transcription of [this gene product] [TFactS; PMID 10704849, 10953028, 12032083, 12234972, 14557550, 14575694, 15292219, 15579438, 16139800, 18948405]
4. POU5F1 (POU domain, class 5, transcription factor 1) represses transcription of [this gene product] [TRRUST, DoRothEA confidence D; PMID 17068183]

Intercellular roles and location: intracellular

Target: TBXT
Identifier: O15178
Protein name: T-box transcription factor T